Serotonin receptor 2 and ELK-SRF/GATA4 signaling (part 2 of 2)
Organism: Homo sapiens. WikiPathways WP732.
Classified as: serotonin signaling pathway; neuron

27. MAPK1 needs MAP2K1 (Prot Modification MAP2K1 --+> MAPK1; PMID 9891015, 15805288)
28. MAPK3 needs MAP2K1 (Prot Modification MAP2K1 --+> MAPK3; PMID 15657416, 9724043)
29. RASGRF1 leads to RAS (NRAS, HRAS, KRAS) (Direct Regulation RASGRF1 --+> Ras; 8717044 (CellLineName: COS-7) These results demonstrate a G-protein-coupled mechanism for Ras activation, mediated by p140 Ras-GRF. 8700529 (CellLineName: CHO) Transient expression of CDC25Mm in CHO cells activates Ras. 14749369 Furthermore, we have recently demonstrated that the ability of RasGRF1 to activate Ras is regulated by the Rho family GTPase Cdc42, by a mechanism that entails the translocation of RasGRF1 to the cell particulate fraction ( 3 , 4 ). (Tissue: blood, CellType: b cell) Phosphorylation of RasGRP3 by PKC may be critical to modulate its association with Ras at the plasma membrane and the subsequent activation of the ERK MAPK cascade. 1447167 As a consequence, the CDC25Mm induces a rapid formation of the biologically active Ras.GTP complex. 8626650 Here we report that mutations within the switch 2 domain of Ras (residues 62-69) inhibit activation of Ras by the mammalian GEFs, Sos1, and GRF/CDC25Mm.; PMID 8717044, 8700529, 14749369, 1447167, 8626650)
30. GNAQ needs HTR2C (dashed line; Regulation HTR2C --+> GNAQ; 12181434 (CellLineName: ht) The stimulation of Gq/11 and Gi3 induced by 5-HT and Ro600175 was blocked by SB242,084, a selective h 5-HT2C antagonist (Fig. 3 , A and B).; PMID 12181434)
31. HTR2A leads to GNAQ (Direct Regulation HTR2A --+> GNAQ; 9439849 (Organ: hypothalamic, Tissue: cortex) These results suggest that fluoxetine gradually increases the G-protein coupling of 5-HT2A/2C receptors without altering the levels of Gq- or G11-proteins. 12721328 (Organ: hypothalamic, Tissue: cortex, CellType: neural) These fluoxetine-induced changes in 5-HT2A receptor signaling occur without changing the levels of Galphaq or RGS4 proteins.; PMID 9439849, 12721328)

Members (20): ITPR1, NRAS, HRAS, RAF1, ELK1, MAPK1, HTR2C, MAPKAPK2, MAPK3, HTR2A, GATA4, MAP2K2, RASGRF1, MAP2K1, RASGRP1, HTR2B, KRAS, ELK4, GNAQ, SRF

Compounds: Calcium (CAS 7440-70-2), Serotonin (CAS 50-67-9), 1,4,5-Insp3 (CAS 85166-31-0)

Diagram labels: Legend; Binding; Promoter binding; Synthesis; Direct regulation; Indirect regulation; Protein modification; Protein; Receptor; Metabolite; Functional protein class
Notes on components:
- ITPR1: inositol 1,4,5-triphosphate receptor 1
- RAF1: v-raf-leukemia viral oncogene 1
- ELK1: ELK1, member of ETS oncogene family
- MAPK1: mitogen activated protein kinase 1
- HTR2C: 5-hydroxytryptamine (serotonin) receptor 2C
- MAPKAPK2: MAP kinase-activated protein kinase 2
- MAPK3: mitogen activated protein kinase 3
- HTR2A: 5-hydroxytryptamine (serotonin) receptor 2A
- GATA4: GATA-binding protein 4/5/6
- PLC: phospholipase C group
- MAP2K2: mitogen activated protein kinase kinase 2
- RASGRF1: RAS protein-specific guanine nucleotide-releasing factor 1
- MAP2K1: mitogen activated protein kinase kinase 1
- RASGRP1: RAS guanyl releasing protein 1
- HTR2B: 5-hydroxytryptamine (serotonin) receptor 2B
- ELK4: ETS domain-containing protein Elk-4 (SRF accessory protein 1)
- GNAQ: guanine nucleotide binding protein, alpha q polypeptide
- SRF: serum response factor
References:
- Nitsch RM et al. (1996) Serotonin 5-HT2a and 5-HT2c receptors stimulate amyloid precursor protein ectodomain secretion. J Biol Chem. PMID 8626761
- Tremblay JJ et al. (2002) Protein kinase A-dependent cooperation between GATA and CCAAT/enhancer-binding protein transcription factors regulates steroidogenic acute regulatory protein promoter activity. Endocrinology. PMID 12239105
- Sananbenesi F et al. (2002) Phosphorylation of hippocampal Erk-1/2, Elk-1, and p90-Rsk-1 during contextual fear conditioning: interactions between Erk-1/2 and Elk-1. Mol Cell Neurosci. PMID 12498787
- Mattingly RR et al. (1996) Phosphorylation-dependent activation of the Ras-GRF/CDC25Mm exchange factor by muscarinic receptors and G-protein beta gamma subunits. Nature. PMID 8717044
- Cox DA et al. (1996) Neomycin selectively inhibits 5-hydroxytryptamine-induced contraction in the guinea pig trachea. J Pharmacol Exp Ther. PMID 8627578
- Butts DA et al. (2001) The information content of spontaneous retinal waves. J Neurosci. PMID 11157082
- Ryder JW et al. (2000) Effect of contraction on mitogen-activated protein kinase signal transduction in skeletal muscle. Involvement Of the mitogen- and stress-activated protein kinase 1. J Biol Chem. PMID 10625698
- Bayguinov O et al. (2001) Muscarinic stimulation increases basal Ca(2+) and inhibits spontaneous Ca(2+) transients in murine colonic myocytes. Am J Physiol Cell Physiol. PMID 11171588
- Chrestensen CA et al. (2004) MAPKAP kinase 2 phosphorylates tristetraprolin on in vivo sites including Ser178, a site required for 14-3-3 binding. J Biol Chem. PMID 14688255
- Yung Y et al. (2001) Altered regulation of ERK1b by MEK1 and PTP-SL and modified Elk1 phosphorylation by ERK1b are caused by abrogation of the regulatory C-terminal sequence of ERKs. J Biol Chem. PMID 11463794
- Lum H et al. (2001) Oxidant stress and endothelial cell dysfunction. Am J Physiol Cell Physiol. PMID 11245588
- Bai Y et al. (2004) Crucial role of phospholipase Cepsilon in chemical carcinogen-induced skin tumor development. Cancer Res. PMID 15604236
- Yang E et al. (2003) Independent and cooperative activation of chromosomal c-fos promoter by STAT3. J Biol Chem. PMID 12600988
- Boyarsky BK et al. (1999) Sexual functioning in depressed outpatients taking mirtazapine. Depress Anxiety. PMID 10431683
- Yang M et al. (2002) Multiple Trp isoforms implicated in capacitative calcium entry are expressed in human pregnant myometrium and myometrial cells. Biol Reprod. PMID 12193412
- Bأƒآƒأ‚آ¯أƒآ‚أ‚آ؟أƒآ‚أ‚آ½camel C et al. (2004) The serotonin 5-HT2A and 5-HT2C receptors interact with specific sets of PDZ proteins. J Biol Chem. PMID 14988405
- Goppelt-Struebe M et al. (1997) Mechanisms of serotonin-induced Ca2+ responses in mesangial cells. Naunyn Schmiedebergs Arch Pharmacol. PMID 9272731
- Guilbault B et al. (2004) RasGRP1 sensitizes an immature B cell line to antigen receptor-induced apoptosis. J Biol Chem. PMID 14970203
- Rambaratsingh RA et al. (2003) RasGRP1 represents a novel non-protein kinase C phorbol ester signaling pathway in mouse epidermal keratinocytes. J Biol Chem. PMID 14532295
- Venkatasubbarao K et al. (2005) Farnesyl transferase inhibitor (R115777)-induced inhibition of STAT3(Tyr705) phosphorylation in human pancreatic cancer cell lines require extracellular signal-regulated kinases. Cancer Res. PMID 15805288
- Gosmanov AR et al. (2002) Duality of G protein-coupled mechanisms for beta-adrenergic activation of NKCC activity in skeletal muscle. Am J Physiol Cell Physiol. PMID 12225966
- Morimoto T et al. (2000) Phosphorylation of GATA-4 is involved in alpha 1-adrenergic agonist-responsive transcription of the endothelin-1 gene in cardiac myocytes. J Biol Chem. PMID 10788492
- Cameron AM et al. (1995) Immunophilin FK506 binding protein associated with inositol 1,4,5-trisphosphate receptor modulates calcium flux. Proc Natl Acad Sci U S A. PMID 7533300
- Mochizuki N et al. (2000) Crk activation of JNK via C3G and R-Ras. J Biol Chem. PMID 10777559
- Tanimura S et al. (2002) Prolonged nuclear retention of activated extracellular signal-regulated kinase 1/2 is required for hepatocyte growth factor-induced cell motility. J Biol Chem. PMID 12032150
- Kerkelأƒآƒأ‚آ¯أƒآ‚أ‚آ؟أƒآ‚أ‚آ½ R et al. (2002) Distinct roles of mitogen-activated protein kinase pathways in GATA-4 transcription factor-mediated regulation of B-type natriuretic peptide gene. J Biol Chem. PMID 11827958
- Tao J et al. (1996) Stimulation of stress-activated protein kinase and p38 HOG1 kinase in murine keratinocytes following photodynamic therapy with benzoporphyrin derivative. J Biol Chem. PMID 8900202
- Bأƒآƒأ‚آ¯أƒآ‚أ‚آ؟أƒآ‚أ‚آ½langer LF et al. (2003) Mek2 is dispensable for mouse growth and development. Mol Cell Biol. PMID 12832465
- Suzaki Y et al. (2002) Hydrogen peroxide stimulates c-Src-mediated big mitogen-activated protein kinase 1 (BMK1) and the MEF2C signaling pathway in PC12 cells: potential role in cell survival following oxidative insults. J Biol Chem. PMID 11782488
- Quilliam LA et al. (1996) Involvement of the switch 2 domain of Ras in its interaction with guanine nucleotide exchange factors. J Biol Chem. PMID 8626650
- Haverstick DM et al. (2000) Inhibition of human prostate cancer proliferation in vitro and in a mouse model by a compound synthesized to block Ca2+ entry. Cancer Res. PMID 10706116
- Soroka V et al. (2002) Induction of neuronal differentiation by a peptide corresponding to the homophilic binding site of the second Ig module of the neural cell adhesion molecule. J Biol Chem. PMID 11983682
- Vasilevskaya IA et al. (1999) Effects of geldanamycin on signaling through activator-protein 1 in hypoxic HT29 human colon adenocarcinoma cells. Cancer Res. PMID 10463587
- Clarke LL et al. (1999) Desensitization of P2Y2 receptor-activated transepithelial anion secretion. Am J Physiol. PMID 10199807
- Buchsbaum R et al. (1996) The N-terminal pleckstrin, coiled-coil, and IQ domains of the exchange factor Ras-GRF act cooperatively to facilitate activation by calcium. Mol Cell Biol. PMID 8756648
- Bakovic M et al. (2003) Oncogenic Ha-Ras transformation modulates the transcription of the CTP:phosphocholine cytidylyltransferase alpha gene via p42/44MAPK and transcription factor Sp3. J Biol Chem. PMID 12584202
- Zhou B et al. (2002) The activity of the extracellular signal-regulated kinase 2 is regulated by differential phosphorylation in the activation loop. J Biol Chem. PMID 11839761
- Damjanoska KJ et al. (2003) Chronic fluoxetine differentially affects 5-hydroxytryptamine (2A) receptor signaling in frontal cortex, oxytocin- and corticotropin-releasing factor-containing neurons in rat paraventricular nucleus. J Pharmacol Exp Ther. PMID 12721328
- Li Q et al. (1997) Fluoxetine gradually increases [125I]DOI-labelled 5-HT2A/2C receptors in the hypothalamus without changing the levels of Gq- and G11-proteins. Brain Res. PMID 9439849
- Nebigil CG et al. (2003) Overexpression of the serotonin 5-HT2B receptor in heart leads to abnormal mitochondrial function and cardiac hypertrophy. Circulation. PMID 12810613
- Lurtz MM et al. (2003) Calmodulin and protein kinase C regulate gap junctional coupling in lens epithelial cells. Am J Physiol Cell Physiol. PMID 12917107
- Mott HR et al. (1996) The solution structure of the Raf-1 cysteine-rich domain: a novel ras and phospholipid binding site. Proc Natl Acad Sci U S A. PMID 8710867
- Enarsson M et al. (2002) Extracellular signal-regulated protein kinase signaling is uncoupled from initial differentiation of central nervous system stem cells to neurons. Mol Cancer Res. PMID 12496361
- Barry OP et al. (2001) Constitutive ERK1/2 activation in esophagogastric rib bone marrow micrometastatic cells is MEK-independent. J Biol Chem. PMID 11297525
- Wall NR et al. (2001) Mitogen-activated protein kinase is required for bryostatin 1-induced differentiation of the human acute lymphoblastic leukemia cell line Reh. Cell Growth Differ. PMID 11751459
- Yan C et al. (2003) Functional interplay between angiotensin II and nitric oxide: cyclic GMP as a key mediator. Arterioscler Thromb Vasc Biol. PMID 12524221
- Shi CS et al. (1999) TNF-mediated activation of the stress-activated protein kinase pathway: TNF receptor-associated factor 2 recruits and activates germinal center kinase related. J Immunol. PMID 10477597
- Nonner D et al. (2000) Brief exposure to neurotrophins produces a calcium-dependent increase in choline acetyltransferase activity in cultured rat septal neurons. J Neurochem. PMID 10693929
- Morgan MA et al. (2001) Cell-cycle-dependent activation of mitogen-activated protein kinase kinase (MEK-1/2) in myeloid leukemia cell lines and induction of growth inhibition and apoptosis by inhibitors of RAS signaling. Blood. PMID 11238126
- Paolucci L et al. (1999) Protein kinase D in small cell lung cancer cells: rapid activation through protein kinase C. Cancer Res. PMID 9973202
- Brunet A et al. (1999) Nuclear translocation of p42/p44 mitogen-activated protein kinase is required for growth factor-induced gene expression and cell cycle entry. EMBO J. PMID 9927426
- Schoenbaum G et al. (1999) Neural encoding in orbitofrontal cortex and basolateral amygdala during olfactory discrimination learning. J Neurosci. PMID 10024371
- Li QJ et al. (2000) Novel nuclear target for thrombin: activation of the Elk1 transcription factor leads to chemokine gene expression. Blood. PMID 11090049
- Suttles J et al. (1999) CD40 signaling of monocyte inflammatory cytokine synthesis through an ERK1/2-dependent pathway. A target of interleukin (il)-4 and il-10 anti-inflammatory action. J Biol Chem. PMID 10026206
- Cobb MH et al. (1995) How MAP kinases are regulated. J Biol Chem. PMID 7797459
- Janknecht R et al. (1997) Convergence of MAP kinase pathways on the ternary complex factor Sap-1a. EMBO J. PMID 9130707
- Toki S et al. (2001) Guanine nucleotide exchange factors CalDAG-GEFI and CalDAG-GEFII are colocalized in striatal projection neurons. J Comp Neurol. PMID 11503142
- Krump E et al. (1997) Chemotactic peptide N-formyl-met-leu-phe activation of p38 mitogen-activated protein kinase (MAPK) and MAPK-activated protein kinase-2 in human neutrophils. J Biol Chem. PMID 8995385
- Felix JA et al. (1998) Mechanical stimulation initiates intercellular Ca2+ signaling in intact tracheal epithelium maintained under normal gravity and simulated microgravity. Am J Respir Cell Mol Biol. PMID 9569230
- Zippel R et al. (1996) The brain specific Ras exchange factor CDC25 Mm: modulation of its activity through Gi-protein-mediated signals. Oncogene. PMID 8700529
- Yanazume T et al. (2003) Cardiac p300 is involved in myocyte growth with decompensated heart failure. Mol Cell Biol. PMID 12724418
- Jacquet E et al. (1992) A mouse CDC25-like product enhances the formation of the active GTP complex of human ras p21 and Saccharomyces cerevisiae RAS2 proteins. J Biol Chem. PMID 1447167
- Ebinu JO et al. (2000) RasGRP links T-cell receptor signaling to Ras. Blood. PMID 10807788
- Uchida K et al. (2003) Critical regions for activation gating of the inositol 1,4,5-trisphosphate receptor. J Biol Chem. PMID 12621039
- Chen JJ et al. (2001) Maintenance of serotonin in the intestinal mucosa and ganglia of mice that lack the high-affinity serotonin transporter: Abnormal intestinal motility and the expression of cation transporters. J Neurosci. PMID 11487658
- Hassler M et al. (2001) The B-box dominates SAP-1-SRF interactions in the structure of the ternary complex. EMBO J. PMID 11406578
- Hأƒآƒأ‚آ¯أƒآ‚أ‚آ؟أƒآ‚أ‚آ½ser M et al. (2001) MEK kinase activity is not necessary for Raf-1 function. EMBO J. PMID 11296227
- Ravanti L et al. (1999) Induction of collagenase-3 (MMP-13) expression in human skin fibroblasts by three-dimensional collagen is mediated by p38 mitogen-activated protein kinase. J Biol Chem. PMID 9891015
- Chen DB et al. (1998) Prostaglandin F2alpha stimulates the Raf/MEK1/mitogen-activated protein kinase signaling cascade in bovine luteal cells. Endocrinology. PMID 9724043
- Purcell NH et al. (2004) Extracellular signal-regulated kinase 2 interacts with and is negatively regulated by the LIM-only protein FHL2 in cardiomyocytes. Mol Cell Biol. PMID 14729955
- Monno S et al. (2000) Insulin-like growth factor I activates c-Jun N-terminal kinase in MCF-7 breast cancer cells. Endocrinology. PMID 10650934
- Guha M et al. (2001) Lipopolysaccharide activation of the MEK-ERK1/2 pathway in human monocytic cells mediates tissue factor and tumor necrosis factor alpha expression by inducing Elk-1 phosphorylation and Egr-1 expression. Blood. PMID 11520792
- Garcأƒآƒأ‚آ¯أƒآ‚أ‚آ؟أƒآ‚أ‚آ½a KD et al. (2004) Immunolocalization of type 2 inositol 1,4,5-trisphosphate receptors in cardiac myocytes from newborn mice. Am J Physiol Cell Physiol. PMID 15201137
- Piera MJ et al. (1995) Lack of efficacy of 5-HT2A receptor antagonists to reduce brain damage after 3 minutes of transient global cerebral ischaemia in gerbils. Fundam Clin Pharmacol. PMID 8808177
- Pikkarainen S et al. (2003) Endothelin-1-specific activation of B-type natriuretic peptide gene via p38 mitogen-activated protein kinase and nuclear ETS factors. J Biol Chem. PMID 12446726
- Zhong XP et al. (2002) Regulation of T cell receptor-induced activation of the Ras-ERK pathway by diacylglycerol kinase zeta. J Biol Chem. PMID 12070163
- Alessi DR et al. (1995) PD 098059 is a specific inhibitor of the activation of mitogen-activated protein kinase kinase in vitro and in vivo. J Biol Chem. PMID 7499206
- Yu YL et al. (2005) MAPK-mediated phosphorylation of GATA-1 promotes Bcl-XL expression and cell survival. J Biol Chem. PMID 15967790
- Du JY et al. (2006) Cellular mechanisms of carbachol-stimulated Cl- secretion in rat epididymal epithelium. Biol Reprod. PMID 16760378
- Dougalis A et al. (2004) The sleep inducing brain lipid cis-oleamide (cOA) does not modulate serotonergic transmission in the CA1 pyramidal neurons of the hippocampus in vitro. Neuropharmacology. PMID 14654098
- Sharp AH et al. (1999) Differential cellular expression of isoforms of inositol 1,4,5-triphosphate receptors in neurons and glia in brain. J Comp Neurol. PMID 10096607
- Paine E et al. (2000) Arachidonic acid activates mitogen-activated protein (MAP) kinase-activated protein kinase 2 and mediates adhesion of a human breast carcinoma cell line to collagen type IV through a p38 MAP kinase-dependent pathway. J Biol Chem. PMID 10753939
- Coxon PY et al. (2003) MAPK-activated protein kinase-2 participates in p38 MAPK-dependent and ERK-dependent functions in human neutrophils. Cell Signal. PMID 14499342
- Deszo EL et al. (2001) CD45 negatively regulates monocytic cell differentiation by inhibiting phorbol 12-myristate 13-acetate-dependent activation and tyrosine phosphorylation of protein kinase Cdelta. J Biol Chem. PMID 11124968
- Cussac D et al. (2002) Differential activation of Gq/11 and Gi(3) proteins at 5-hydroxytryptamine(2C) receptors revealed by antibody capture assays: influence of receptor reserve and relationship to agonist-directed trafficking. Mol Pharmacol. PMID 12181434
- Heidenreich O et al. (1999) MAPKAP kinase 2 phosphorylates serum response factor in vitro and in vivo. J Biol Chem. PMID 10318869
- Bandyopadhyay G et al. (2001) Glucose activates protein kinase C-zeta /lambda through proline-rich tyrosine kinase-2, extracellular signal-regulated kinase, and phospholipase D: a novel mechanism for activating glucose transporter translocation. J Biol Chem. PMID 11463795
- New L et al. (2003) Regulation of PRAK subcellular location by p38 MAP kinases. Mol Biol Cell. PMID 12808055
- Imada-Shirakata Y et al. (1997) Serotonin activates electrolyte transport via 5-HT2A receptor in rat colonic crypt cells. Biochem Biophys Res Commun. PMID 9016798
- Tao FC et al. (2000) Inositol (1,4,5)trisphosphate metabolism and enhanced calcium mobilization in airway smooth muscle of hyperresponsive rats. Am J Respir Cell Mol Biol. PMID 11017917
- Chung KC et al. (2001) Intracellular calcium mobilization induces immediate early gene pip92 via Src and mitogen-activated protein kinase in immortalized hippocampal cells. J Biol Chem. PMID 11053438
- Puente LG et al. (2000) Evidence for protein kinase C-dependent and -independent activation of mitogen-activated protein kinase in T cells: potential role of additional diacylglycerol binding proteins. J Immunol. PMID 11120810
- Nebigil CG et al. (2003) Serotonin is a novel survival factor of cardiomyocytes: mitochondria as a target of 5-HT2B receptor signaling. FASEB J. PMID 12738797
- LaVoie HA (2003) The role of GATA in mammalian reproduction. Exp Biol Med (Maywood). PMID 14681544
- Engel K et al. (1995) Constitutive activation of mitogen-activated protein kinase-activated protein kinase 2 by mutation of phosphorylation sites and an A-helix motif. J Biol Chem. PMID 7592979
- Raeder EM et al. (1999) Sphingosine blocks human polymorphonuclear leukocyte phagocytosis through inhibition of mitogen-activated protein kinase activation. Blood. PMID 9885231
- Waas WF et al. (2002) Transient protein-protein interactions and a random-ordered kinetic mechanism for the phosphorylation of a transcription factor by extracellular-regulated protein kinase 2. J Biol Chem. PMID 11812784
- Arozarena I et al. (2004) Activation of H-Ras in the endoplasmic reticulum by the RasGRF family guanine nucleotide exchange factors. Mol Cell Biol. PMID 14749369
- Mikoshiba K (2002) [IP3 receptor, a Ca2+ oscilator--role of IP3 receptor in development and neural plasticity] Nippon Yakurigaku Zasshi. PMID 12491767
- Yuryev A et al. (1998) The RAF family: an expanding network of post-translational controls and protein-protein interactions. Cell Res. PMID 9669024
- Sanna B et al. (2005) Direct and indirect interactions between calcineurin-NFAT and MEK1-extracellular signal-regulated kinase 1/2 signaling pathways regulate cardiac gene expression and cellular growth. Mol Cell Biol. PMID 15657416
- Mo Y et al. (2001) Crystal structure of a ternary SAP-1/SRF/c-fos SRE DNA complex. J Mol Biol. PMID 11846562
- Budnik LT et al. (2003) Lysophosphatidic acid signals through mitogen-activated protein kinase-extracellular signal regulated kinase in ovarian theca cells expressing the LPA1/edg2-receptor: involvement of a nonclassical pathway? Mol Endocrinol. PMID 12730329
- Caloca MJ et al. (2003) Exchange factors of the RasGRP family mediate Ras activation in the Golgi. J Biol Chem. PMID 12782630
- Ben-Levy R et al. (1995) Identification of novel phosphorylation sites required for activation of MAPKAP kinase-2. EMBO J. PMID 8846784
- Hetman M et al. (2002) ERK1/2 antagonizes glycogen synthase kinase-3beta-induced apoptosis in cortical neurons. J Biol Chem. PMID 12393899